antitoxin VapB23
KEGG ortholog K28265
Symbol: vapB23
